Sgk1 (MGI:MGI:1340062)
Organism: Mus musculus
Type: Gene Ontology causal activity model

Annotated activities:
- Sgk1 acts causally upstream of or within cellular response to insulin stimulus [sequence orthology: GO_REF:0000008]
- Sgk1 acts causally upstream of or within protein phosphorylation [direct assay: PMID 15383658]
- Sgk1 acts causally upstream of or within DNA damage response [direct assay: PMID 15383658]
- Sgk1 acts causally upstream of or within regulation of protein localization [sequence orthology: GO_REF:0000008]
- Sgk1 acts causally upstream of or within positive regulation of sodium ion transport [sequence orthology: GO_REF:0000008]
- Sgk1 has protein kinase activity [direct assay: PMID 15383658]
- Sgk1 has protein serine/threonine/tyrosine kinase activity [sequence orthology: PMID 22797923]